Text mining of the figure suggests these Homo sapiens genes: HMGB1, BAX, TLR4
Text mining of the figure suggests these Mus musculus genes: Hmgb1, 1T, Bax, sal, It, Tlr4

Caption: The hypothesis that Sal B protects myocardium through inhibiting the expression of HMGB1 via activating PI3k/Akt signalling pathway in myocardial I/R injury. Previous studies reported that myocardial I/R injury can induce the release of inflammatory cytokines such as TNF-α, IL-6 and HMGB1, and induce cardiomyocyte apoptosis, resulting in the decrease of Bcl-2 and the increase of Bax (a). In our study, Sal B alleviates myocardial inflammation by reducing the elevation of these inflammatory cytokines (TNF-α, IL-18, IL-1β, HMGB1 and TLR4) during myocardial I/R injury. Additionally, Sal B can inhibit cardiomyocyte apoptosis by inhibiting the expression of Bcl and Bax. All effects of Sal B are reversed by LY294002 (b). In panel b, the red arrow represents the anti-inflammatory and anti-apoptotic effects of Sal B through activating PI3K/Akt pathway on myocardial I/R injury. The black arrow represents that the effect of Sal B is reversed after LY294002. Sal B, Salvianolic acid B. PI3k/Akt, phosphoinositide 3-kinase/protein, kinase B. HMGB1, high mobility group protein 1. TNF-α, tumour necrosis factor-α. IL-18, interleukin-18. IL-1β, interleukin-1β. TLR4, toll-like receptor 4. Bcl-2, beclin-2. Bax, bcl-2 associated × protein. LY294002, an inhibitor of PI3K
Paper: Salvianolic acid B protects against myocardial ischaemia-reperfusion injury in rats via inhibiting high mobility group box 1 protein expression through the PI3K/Akt signalling pathway. Hanqing Liu, et al. Naunyn Schmiedebergs Arch Pharmacol. 2020;393(8):1527-1539. PMC7351826, F7
Pathway figure: Hypothesis that Sal B protects myocardium through inhibiting the expression of HMGB1 via activating PI3k/Akt signalling pathway in myocardial I/R injury
